Organism: Homo sapiens
Source: PhosphoSitePlus regulatory sites

Modified sites with a known effect (7):
- S20 phosphorylation: FLKDHRIsTFKNWPF | domain BIR | function: protein stabilization; molecular association, regulation; intracellular localization; phosphorylation | process: cell cycle regulation; apoptosis, induced | protein binding: XIAP (disrupted) | note: chromos ome alignment, segregation, and possibly cytokinesis;  stimulates Aurora B activation and increases phosphorylation of CENPA S7; critical for accurate chromosome segregation | PMID 17612487; 20427271; 21148584; 24069188; 27332895
- T34 phosphorylation: FLEGCACtPERMAEA | domain BIR | function: activity, induced; protein stabilization; molecular association, regulation; intracellular localization | process: carcinogenesis, induced; cell motility, induced; transcription, induced; signaling pathway regulation; apoptosis, inhibited; cytoskeletal reorganization; transcription, inhibited; cell growth, altered | protein binding: CASP9 (induced) | PMID 11069302; 11149963; 11861764; 12517802; 12529428; 15735703; 15894279; 16170024; 18949405; 24478433; 25468890; 32373497; 33211707; 33710603; 34034636; 37749082
- T48 phosphorylation: AGFIHCPtENEPDLA | domain BIR | function: molecular association, regulation; intracellular localization | process: cell cycle regulation; apoptosis, altered | protein binding: Borealin (disrupted) | PMID 21252625
- K90 ubiquitylation: GCAFLSVkKQFEELT | function: protein degradation | note: impairs mitochondrial function | PMID 25778398
- K91 ubiquitylation: CAFLSVKkQFEELTL | function: protein degradation | note: impairs mitochondrial function | PMID 25778398
- T117 phosphorylation: KNKIAKEtNNKKKEF | function: molecular association, regulation; intracellular localization | process: cell cycle regulation | protein binding: INCENP (induced) | PMID 14610074; 17457057
- K129 acetylation: KEFEETAkKVRRAIE | function: molecular association, regulation; intracellular localization | protein binding: STAT3 (induced); Survivin (induced); Exportin-1 (disrupted) | PMID 20826784; 28384094

Protein: BIRC5 (baculoviral IAP repeat containing 5)
Protein type: Apoptosis
UniProt: O15392
